GDP-mannose 4,6-dehydratase (gmd, PA5453); also called GDP-D-mannose dehydratase

Organism: Pseudomonas aeruginosa PAO1
General function: Involved in catalytic activity
Specific function: GDP-mannose = GDP-4-dehydro-6-deoxy-D-mannose + H(2)O

Pathways:
Amino sugar and nucleotide sugar metabolism (pae00520); Fructose and mannose metabolism (pae00051); Metabolic pathways (pae01100)

Metabolites:
GDP-4-Dehydro-6-deoxy-D-mannose; GDP-4-dehydro-6-deoxy-α-D-mannose; GDP-4-Dehydro-6-L-deoxygalactose; Guanosine diphosphate mannose; Water

Gene Ontology:
Component: cell part; intracellular
Function: binding; carbon-oxygen lyase activity; catalytic activity; coenzyme binding; cofactor binding; GDP-mannose 4,6-dehydratase activity; hydro-lyase activity; lyase activity
Process: alcohol metabolic process; cellular metabolic process; GDP-mannose metabolic process; hexose metabolic process; mannose metabolic process; metabolic process; monosaccharide metabolic process; small molecule metabolic process